Possible Homo sapiens genes, matched automatically to the figure's text: VDR, CAMP, RXRB, RXRG, RXRA

Caption: Classic vitamin D signalling pathway. Serum 25(OH)D3 is converted to 1,25(OH)2D3 by mitochondrial 1α-hydroxylase, initiating the signalling cascade by binding to VDR, which dimers with RXR, and binds to specific DNA sequences, VDREs, regulating the transcription of several genes. 1,25(OH)2D3-VDR-RXR complex then synthesizes cathelicidin as an inactive pro-peptide (hCAP18) which is cleaved upon release of the active LL-37 by proteases.
Paper: The roles of vitamin D and cathelicidin in type 1 diabetes susceptibility. Cecília Cristelo, et al. Endocr Connect. 2021 Jan;10(1):R1-R12. PMC7923048, F1
Pathway figure: Classic vitamin D signalling pathway
